5-(2'-Carboxyethyl)-4,6-dihydroxypicolinate (cpd03366) in ModelSEED biochemistry

formula C9H7NO6, charge -2, mass 225.0; SMILES O=C([O-])CCc1c(O)[nH]c(C(=O)[O-])cc1=O; InChIKey MEACACCQPBWCOO-UHFFFAOYSA-L

Synonyms: 5-(2-carboxyethyl)-4-hydroxy-6-oxo-1,6-dihydropyridine-2-carboxylate; 5-(beta-Carboxyethyl)-4,6-dihydroxypicolinate; 5-(beta-carboxyethyl)-4,6-dihydroxypicolinate

KEGG C05655; MetaCyc CPD-24035

Formed in:
- H2O + NAD + 5-(2'-Formylethyl)-4,6-dihydroxypicolinate => NADH + 2 H+ + 5-(2'-Carboxyethyl)-4,6-dihydroxypicolinate (rxn03365, EC 1.2.1.-)
- H2O + NADP + 5-(2'-Formylethyl)-4,6-dihydroxypicolinate => NADPH + 2 H+ + 5-(2'-Carboxyethyl)-4,6-dihydroxypicolinate (rxn03366, EC 1.2.1.-)
Consumed in:
- 2 O2 + 3 H+ + 5-(2'-Carboxyethyl)-4,6-dihydroxypicolinate => NH3 + 2-Oxoglutarate + Oxaloacetate (rxn00261, EC 1.13.11.-)